DKK3
Organism: Homo sapiens
Identifier: Q9UBP4
Protein name: Dickkopf-related protein 3

Regulation collected from pathway and interaction resources:
- PAX6 (Paired box protein Pax-6) represses transcription of DKK3 [ExTRI, Pavlidis2021; PMID 22384097, 22792072, 25029272]
- MYCN (N-myc proto-oncogene protein) represses transcription of DKK3 [ExTRI, NTNU.Curated, TRRUST, DoRothEA confidence D; PMID 18059033, 21796614]
- AR (Androgen receptor) regulates transcription of DKK3 [HTRIdb; PMID 20610535]
- E2F4 (Transcription factor E2F4) regulates transcription of DKK3 [HTRIdb; PMID 17531812]
- GLI1 (Transcription activator GLI1) induces transcription of DKK3 [ExTRI, NTNU.Curated; PMID 16328026]
- IRX1 (Iroquois-class homeodomain protein IRX-1) represses transcription of DKK3 [GOA, SIGNOR; PMID 20440264]
- hsa-miR-125b targets the mRNA of DKK3 [miRTarBase; PMID 27788486]
- hsa-miR-1290 targets the mRNA of DKK3 [miRTarBase; PMID 35975203]
- hsa-miR-183 targets the mRNA of DKK3 [miRTarBase; PMID 23538390]
- hsa-miR-25-3p targets the mRNA of DKK3 [miRTarBase; PMID 33723747]
- hsa-miR-483-3p targets the mRNA of DKK3 [miRTarBase; PMID 31763724]
- hsa-miR-92b-3p targets the mRNA of DKK3 [miRTarBase; PMID 24325785]
- hsa-miR-942-5p targets the mRNA of DKK3 [miRTarBase; PMID 32772782]
- Binding partners, no direction known: UBQLN4 [HPRD, SPIKE; PMID 16713569]

Intercellular roles and location: ecm, extracellular, intracellular, ligand, secreted